# Glutamate receptor 2 complex, metabotropic

Organism: Homo sapiens
Source: CORUM
Cell line: COS-7 cells
Purification: fluorescent resonance energy transfer
Reference: PMID 20826542

Subunits (1):
- GRM2 (glutamate metabotropic receptor 2): Metabotropic glutamate receptor 2; 2 copies

Synonyms: GRM2 homodimer
Functions: G protein-coupled receptor signaling pathway; glutamate receptor activity
